A compound

Properties
- Formula: C7H6O2
- Exact mass: 122.0368
- Mol weight: 122.12

Pathways
- Catecholamine transferase inhibitors (map07216)

Name of this compound: Tropolone
KEGG compound C15474

Cross-references
- CAS: 533-75-5
- PubChem: 17396468
- ChEBI: 79966
- PDB-CCD: 0TR[PDBj]
- J-GLOBAL: J44.110D
